mitochondrial protein quality control (GO:0141164)
Organism: Schizosaccharomyces pombe
Type: Gene Ontology causal activity model
Gene products: mdl1, mgr3, yme1, yta12

Activities in causal order:
1. enzyme-substrate adaptor activity, enabled by mgr3 [PMID 35820914]
   occurs in: mitochondrial inner membrane [GO_REF:0000111]
   part of: mitochondrial protein catabolic process [GO_REF:0000024, PMID 35820914]
   directly positively regulates (+) step 2 (yme1 ATP-dependent peptidase activity) [PMID 35820914]
2. ATP-dependent peptidase activity, enabled by yme1 [GO_REF:0000033, PMID 12524335]
   occurs in: mitochondrial inner membrane [GO_REF:0000033]
   part of: mitochondrial protein quality control [PMID 35820914]
3. ATP-dependent peptidase activity, enabled by yta12 [GO_REF:0000002]
   occurs in: mitochondrial matrix [GO_REF:0000111]
   part of: mitochondrial protein quality control [PMID 35820914]
   provides input for step 4 (mdl1 ABC-type oligopeptide transporter activity) [GO_REF:0000002]
4. ABC-type oligopeptide transporter activity, enabled by mdl1 [GO_REF:0000024]
   occurs in: mitochondrial inner membrane [GO_REF:0000024]
   part of: oligopeptide export from mitochondrion (part of mitochondrial protein quality control) [GO_REF:0000024]